Gamma-glutamyltransferases
Organism: Homo sapiens
Source: HGNC, mainclass

Members (9):
- GGT1, GGT2P, GGT3P, GGT5, GGT6, GGT7, GGTLC1, GGTLC2, GGTLC3